Pathway: L-rhamnose metabolism
Organism: Escherichia coli O8 (strain IAI1)

Class: Carbohydrate metabolism

Member: L-rhamnose mutarotase, gene rhaM (ECIAI1_4106), UniProt B7M6V3, EC 5.1.3.32
  alpha-L-rhamnose = beta-L-rhamnose [RHEA:25584]
  Location: Cytoplasm
  Function: Involved in the anomeric conversion of L-rhamnose.
  Evidence for the pathway: by sequence model
